MNXR191311: RXN-10703.c

Reaction: NADH + 3-Oxo-OPC4-CoA = 3-oxo-2-(cis-2'-pentenyl)-cyclopentane-1-(3R-hydroxybutanoyl)-CoA + 3 H(+) + NAD(+)
Mass and charge balanced.
EC numbers: 1.1.1; 1.1.1.35 (3-hydroxyacyl-CoA dehydrogenase)

The same reaction in each source database:
- MetaCyc RXN-10703: 3-oxo-2-(cis-2'-pentenyl)-cyclopentane-1-(3R-hydroxybutanoyl)-CoA + NAD+ => 3-oxo-2-(cis-2'-pentenyl)-cyclopentane-1-(3-oxobutanoyl)-CoA + NADH + H+
- ModelSEED rxn21066 (RXN-10703.c): NAD + OPC4-3-hydroxyacyl-CoA = NADH + H+ + OPC4-3-ketoacyl-CoA
- ModelSEED rxn28161 (RXN-10703.x): NAD + OPC4-3-hydroxyacyl-CoA = NADH + H+ + OPC4-3-ketoacyl-CoA
